dTDP-4-acetamido-4,6-dideoxy-D-glucose (cpd03582) in ModelSEED biochemistry

formula C18H27N3O15P2, charge -2, mass 587.0; SMILES CC(=O)N[C@H]1[C@H](O)[C@@H](O)[C@@H](OP(=O)([O-])OP(=O)([O-])OC[C@H]2O[C@@H](n3cc(C)c(=O)[nH]c3=O)C[C@@H]2O)O[C@@H]1C; InChIKey YHXQWYBLXUELDA-XGEGERJZSA-L

Synonyms: dTDP-4-acetamido-4,6-dideoxy-alpha-D-glucopyranose; dTDP-4-acetamido-4,6-dideoxy-alpha-D-glucose; dTDP-N-acetylviosamine; dTDP-D-Qui4NAc; thymidine 5'-[3-(4-acetamido-4,6-dideoxy-alpha-D-glucopyranosyl) diphosphate]

KEGG C06018; MetaCyc CPD-14793; ChEBI 68675

Formed in:
- Acetyl-CoA + dTDP-4-amino-4,6-dideoxy-D-glucose <=> CoA + H+ + dTDP-4-acetamido-4,6-dideoxy-D-glucose (rxn40061, EC 2.3.1.209)
Consumed in:
- CoA + 2-Oxoglutarate + H+ + dTDP-4-acetamido-4,6-dideoxy-D-glucose <=> Acetyl-CoA + L-Glutamate + dTDP-4-oxo-6-deoxy-D-glucose (rxn01998, EC 2.6.1.33)
- dTDP-4-acetamido-4,6-dideoxy-D-glucose + alpha-D-Man-(1->4)-beta-D-Gal-(1->3)-alpha-D-GlcNAc-PP-Und <=> H+ + dTDP + beta-D-Qui4NAc-(1->2)-alpha-D-Man-(1->4)-beta-D-Gal-(1->3)-alpha-D-GlcNAc-PP-Und (rxn57994)